# Ppar(alpha)-Pric320 complex

Organism: Rattus norvegicus
Source: CORUM
Purification: coimmunoprecipitation
Reference: PMID 16554032

Since Pric320 from rat was not available in the UniProt database at the time of annotation, the orthologous protein from mouse was used.

Subunits (2):
- Chd9 (chromodomain helicase DNA binding protein 9): Chromodomain-helicase-DNA-binding protein 9
- Ppara (peroxisome proliferator activated receptor alpha): Peroxisome proliferator-activated receptor alpha 

Functions: positive regulation of transcription, DNA-templated; nucleus
